MNXR100493: Hydrogen sulfide oxidation

Reaction: hydrogen sulfide + 2 O2 = H(+) + sulfate
Mass and charge balanced.
Compounds:
- hydrogen sulfide (MNXM1366460; chebi:29919), HS, charge -1, SMILES [H][S-]
- O2 (MNXM735438; chebi:15379), O2, charge 0, SMILES O=O
- H(+) (MNXM1; mnx:PROTON), H, charge 1, SMILES [H+]
- sulfate (MNXM58; chebi:16189), O4S, charge -2, SMILES O=S(=O)([O-])[O-]

The same reaction in each source database:
- BiGG H2SO (Hydrogen sulfide oxidation): 2 H+ + Sulfate = Hydrogen sulfide + 2 O2 O2
- ModelSEED rxn08688 (Hydrogen sulfide oxidation; H2SO): 2 O2 + H2S = Sulfate + H+
